The main molecular pathways linked to inflammatory and immunomodulatory activities modulated by Curcumin and Echinacea
Immunomodulators Inspired by Nature: A Review on Curcumin and Echinacea. Michele Catanzaro, et al. Molecules. 2018 Nov;23(11):2778. PMC6278270, Figure 1

A schematic representation of the main molecular pathways linked to inflammatory and immunomodulatory activities modulated by Curcumin and Echinacea. The solid red line indicates the activation of the pathway, whereas the truncated red line indicates inhibition of the pathway. JAK: Janus kinase; STAT: Signal Transducers and Activators of Transcription; SOCS: Suppressor of Cytokine Signalling proteins; TLR-4: Toll-like Receptor-4; MyD88: Myeloid Differentiation primary response 88; NF-κB: Nuclear Factor kappa B; MAPK: Mitogen-Activated Protein Kinase; COX-2: cyclooxygenase-2; iNOS: inducible Nitric Oxide Synthase; HO-1: Heme Oxygenase-1; IL: Interleukin; TNF: Tumor Necrosis Factor.

Possible Homo sapiens genes, matched automatically to the figure's text: TLR4, MYD88, IL1B
